MNXR133862: ketohexokinase

Reaction: alpha-D-xylose (MNXM146363) + ATP (MNXM3) = H(+) (MNXM1) + ADP (MNXM40333) + alpha-D-xylose 1-phosphate (MNXM4458)
Mass and charge balanced.
Compounds:
- alpha-D-xylose (MNXM146363; chebi:28518), C5H10O5, charge 0, SMILES O[C@@H]1[C@@H](O)[C@@H](O)OC[C@H]1O
- ATP (MNXM3; chebi:30616), C10H12N5O13P3, charge -4, SMILES NC1=NC=NC2=C1N=CN2[C@@H]1O[C@H](COP(=O)([O-])OP(=O)([O-])OP(=O)([O-])[O-])[C@@H](O)[C@H]1O
- H(+) (MNXM1; mnx:PROTON), H, charge 1, SMILES [H+]
- ADP (MNXM40333; chebi:456216), C10H12N5O10P2, charge -3, SMILES NC1=NC=NC2=C1N=CN2[C@@H]1O[C@H](COP(=O)([O-])OP(=O)([O-])[O-])[C@@H](O)[C@H]1O
- alpha-D-xylose 1-phosphate (MNXM4458; chebi:57559), C5H9O8P, charge -2, SMILES O=P([O-])([O-])O[C@H]1OC[C@@H](O)[C@H](O)[C@H]1O
EC numbers: 2.7.1.3 (ketohexokinase)

The same reaction in each source database:
- SABIO-RK 9634: ATP + alpha-D-Xylose = ADP + alpha-D-Xylose 1-phosphate
